Pathway figure: Alzheimer-related protein association network in AD-iPS5 neurons
Paper: Induced pluripotent stem cell-derived neuronal cells from a sporadic Alzheimer’s disease donor as a model for investigating AD-associated gene regulatory networks. Amir M Hossini, et al. BMC Genomics. 2015;16(1):84. PMC4344782, F9
Automatic matches of the figure's words to Homo sapiens gene names (unchecked): CAPN2, GSK3B, SNCA, PPP3CC, CALM3, APP, NDUFB3, PPP3CB, CASP3, NDUFS7, PSENEN, CALM2, APOE, NDUFB6, NDUFB7, NDUFV2, COXFA4, COX7B, NDUFB2, ATP2A2, NDUFAB1, NDUFS4, NDUFB9, SDHB, COX6C, COX5B, SDHA, SDHD, UQCRFS1

Caption: Alzheimer-related protein association network in AD-iPS5 neurons. Protein association network retrieved from STRING v9 using genes from the Alzheimer disease pathway down-regulated in the AD-iPS5 neurons vs. H9 neurons comparison of one neuronal differentiation each. The network circles represent proteins. The lines between the circles show the functional association. Co-expression evidence: black, database evidence: light blue, textmining evidence: yellow, experimental evidence: purple, co-occurrence evidence: blue, neighborhood evidence: green, fusion evidence: red.
